Model for the regulation of DmdB activity in Ruegeria pomeroyi DSS-3
Regulatory and Functional Diversity of Methylmercaptopropionate Coenzyme A Ligases from the Dimethylsulfoniopropionate Demethylation Pathway in Ruegeria pomeroyi DSS-3 and Other Proteobacteria. Hannah A. Bullock, et al. J Bacteriol. 2014 Mar;196(6):1275-1285. PMC3957724, F6

Model for the regulation of DmdB activity in Ruegeria pomeroyi DSS-3. During carbon and energy limitation, DmdB1 overcomes DMSP inhibition as ADP concentrations increase as a result of decreasing cellular energy charge. The resulting stimulation of the demethylation pathway increases the energy charge and lowers ADP concentrations until DMSP inhibition is restored. A different chain of events may explain the role of DmdB2. The levels of DmdA activity and MMPA are likely set by the availability of free THF. During rapid growth, methyl-THF is oxidized, yielding high intracellular levels of free THF and MMPA. The increased levels of MMPA reverse the DMSP inhibition of DmdB2 and lead to rapid production of acetaldehyde and MeSH. These additional energy sources spare the pools of methyl-THF, leading to a depletion of free THF and a decline in MMPA production. In addition, the oxidation of MeSH leads to H2O2 production, resulting in oxidative stress and slowing DMSP-dependent growth. The slowdown in growth reduces the demand for methyl-THF, causing a depletion of free THF. Alternatively, both enzymes may be active during growth on methionine when MMPA is produced in the absence of DMSP.
